Ankrah2021 - Genome scale metabolic model of Drosophila gut microbe Lactobacillus brevis (BioModels MODEL2002040005): Alanine metabolism
Organism: Levilactobacillus brevis
3 reactions and 3 genes.

1. Alanine racemase, EC 5.1.1.1
   L-Alanine <=> D-Alanine  (cytoplasm)
   Genes: LbDm2_2367 or LbDm2_2646

2. ALATA_Lr, EC 2.6.1.30
   L-Alanine + Pyridoxal <=> Pyridoxamine + Pyruvate  (cytoplasm)
   Genes: non-geneassociatedreaction

3. L-alanine transaminase, EC 2.6.1.2
   2-Oxoglutarate + L-Alanine <=> L-Glutamate + Pyruvate  (cytoplasm)
   Genes: non-geneassociatedreaction

Genes: LbDm2_2367, LbDm2_2646, non-geneassociatedreaction